3-benzyl-3,6 -bis(cysteinyl)- 6-(hydroxymethyl)-DKP (cpd34662) in ModelSEED biochemistry

formula C18H24N4O7S2, charge 0, mass 472.53; SMILES [NH3+][C@@H](CS[C@@]1(CO)NC(=O)[C@@](Cc2ccccc2)(SC[C@H]([NH3+])C(=O)[O-])NC1=O)C(=O)[O-]; InChIKey ZPOFJAVUXVOPNI-YDOWWZDFSA-N

Synonyms: 3-benzyl-3,6 -bis(cysteinyl)- 6-(hydroxymethyl)-diketopiperazine; 3-benzyl-3,6 -bis(cysteinyl)- 6-(hydroxymethyl)piperazine-2,5-dione

MetaCyc CPD-17048

Formed in:
- 2 H2O + H+ + 3-benzyl-3,6 -bis(cysteinylglycine)- 6-(hydroxymethyl)-DKP => 2 Glycine + 3-benzyl-3,6 -bis(cysteinyl)- 6-(hydroxymethyl)-DKP (rxn48329)
Consumed in:
- 2 H2O + 3-benzyl-3,6 -bis(cysteinyl)- 6-(hydroxymethyl)-DKP => 2 NH3 + 2 Pyruvate + H+ + 3-benzyl-3,6 -disulfanyl- 6-(hydroxymethyl)-DKP (rxn41968)